EC 3.2.1.14: chitinase (BRENDA) (part 4 of 18)
Reaction: Random hydrolysis of N-acetyl-beta-D-glucosaminide (1->4)-beta-linkages in chitin and chitodextrins

Watanabe, T.; Ishibashi, A.; Ariga, Y.; Hashimoto, M.; Nikaidou, N.; Sugiyama, J.; Matsumoto, T.; Nonaka, T. Trp122 and Trp134 on the surface of the catalytic domain are essential for crystalline chitin hydrolysis by Bacillus circulans chitinase A1 (2001), FEBS Lett., 494, 74-78.
Organisms: Niallia circulans
Substrates and products: 4-methylumbelliferyl-tri-N-acetylchitotriose + H2O -> ?; beta-chitin + H2O -> ?; carboxymethyl chitin + H2O -> ?; colloidal chitin + H2O -> ?; reduced chitopentaose + H2O -> ?
Variants: W122A (significantly reduced hydrolizing activity against crystalline beta-chitin); W122A/W134A (almost complete loss of hydrolizing activity against crystalline beta-chitin); W134A (significantly reduced hydrolizing activity against crystalline beta-chitin)
Cloning: expression in Escherichia coli JM109
Names used: ChiA1

Chang, M.C.; Lai, P.L.; Wu, M.L. Biochemical characterization and site-directed mutational analysis of the double chitin-binding domain from chitinase 92 of Aeromonas hydrophila JP101 (2004), FEMS Microbiol. Lett., 232, 61-66.
Organisms: Aeromonas hydrophila, Aeromonas hydrophila JP101
Protein: JP101 [Aeromonas hydrophila, Aeromonas hydrophila JP101]
Variants: W773A (mutation in a chitin-binding domain, much weaker affinity for chitin than wild-type) [Aeromonas hydrophila]; W792A (mutation in a chitin-binding domain, much weaker affinity for chitin than wild-type) [Aeromonas hydrophila]; W797A (mutation in a chitin-binding domain, much weaker affinity for chitin than wild-type) [Aeromonas hydrophila]; Y796A (mutation in a chitin-binding domain, much weaker affinity for chitin than wild-type) [Aeromonas hydrophila]
Cloning: expression in Escherichia coli BL21 with a N-terminal T7 tag and a C-terminal His tag [Aeromonas hydrophila]
Names used: chitinase 92 [Aeromonas hydrophila]

Arakane, Y.; Zhu, Q.; Matsumiya, M.; Muthukrishnan, S.; Kramer, K.J. Properties of catalytic, linker and chitin-binding domains of insect chitinase (2003), Insect Biochem. Mol. Biol., 33, 631-648.
Organisms: Manduca sexta
Protein: tobacco hornworm
Substrates and products: 4-methylumbelliferyl beta-N,N',N''-triacetylchitotrioside + H2O -> ?; chitin + H2O -> ?
KM: the KM-values with chitin as substrate are for wild-type: 4.29 mg/ml, Chi477: 9.96 mg/ml, Chi396: 20 mg/ml, Chi386: 29 mg/ml, Chi386(MCBD): 4.98 mg/ml, Chi386(MCBD)2: 4.67 mg/ml and Chi386(RCBD): 3.18 mg/ml; 0.29 mM for 4-methylumbelliferyl beta-N,N',N''-triacetylchitotrioside (37°C, pH 6, Chi386(MCBD)); 0.31 mM for 4-methylumbelliferyl beta-N,N',N''-triacetylchitotrioside (37°C, pH 6, Chi386(MCBD)2); 0.48 mM for 4-methylumbelliferyl beta-N,N',N''-triacetylchitotrioside (37°C, pH 6, Chi386(RCBD)); 0.51 mM for 4-methylumbelliferyl beta-N,N',N''-triacetylchitotrioside (37°C, pH 6, Chi477); 0.64 mM for 4-methylumbelliferyl beta-N,N',N''-triacetylchitotrioside (37°C, pH 6, Chi396); 0.93 mM for 4-methylumbelliferyl beta-N,N',N''-triacetylchitotrioside (37°C, pH 6, Chi386); 1.13 mM for 4-methylumbelliferyl beta-N,N',N''-triacetylchitotrioside (37°C, pH 6, wild-type)
kcat: 0.14 s-1 for 4-methylumbelliferyl beta-N,N',N''-triacetylchitotrioside (37°C, pH 6, Chi386(MCBD)); 0.17 s-1 for 4-methylumbelliferyl beta-N,N',N''-triacetylchitotrioside (37°C, pH 6, Chi386(MCBD)2); 0.22 s-1 for 4-methylumbelliferyl beta-N,N',N''-triacetylchitotrioside (37°C, pH 6, Chi386(RCBD)); 0.27 s-1 for 4-methylumbelliferyl beta-N,N',N''-triacetylchitotrioside (37°C, pH 6, Chi396); 0.31 s-1 for 4-methylumbelliferyl beta-N,N',N''-triacetylchitotrioside (37°C, pH 6, Chi477); 0.37 s-1 for 4-methylumbelliferyl beta-N,N',N''-triacetylchitotrioside (37°C, pH 6, Chi386); 0.76 s-1 for 4-methylumbelliferyl beta-N,N',N''-triacetylchitotrioside (37°C, pH 6, wild-type)
Post-translational modification: glycoprotein (glycosylated with mannose and N-acetylglucosamine as most abundant sugars, glucose and galactose)
Variants: DELTA1-376 (ChiLCH, with a C-terminal His tag); DELTA1-477 (ChiCH, with a C-terminal His tag); DELTA1-79 (Chi80-535, enzymatically inactive); DELTA377-535 (Chi376, no secretion into the medium); DELTA387-477 (Chi386(MCBD)); DELTA387-535 (Chi386); DELTA397-535 (Chi396); DELTA408-535 (Chi407); DELTA478-535 (Chi477); Chi386(MCBD)2: Chi386 protein fused with doubbled amino acid residues 478-535. Chi386(RCBD): Chi386 protein fused with amino acid residues 19-68 of a rice class I chitinase. ChiLH: linker region consisting of amino acid residues 377-477 with a C-terminal His tag, no secretion into the medium
Subunits: x * 79000, SDS-PAGE
Molecular weight: 79000 Da (x * 79000, SDS-PAGE)
Cloning: expression in Hi-5 insect cells using baculovirus vectors

Wang, S.L.; Hsiao, W.J.; Chang, W.T. Purification and characterization of an antimicrobial chitinase extracellularly produced by Monascus purpureus CCRC31499 in a shrimp and crab shell powder medium (2002), J. Agric. Food Chem., 50, 2249-2255.
Organisms: Monascus purpureus, Monascus purpureus CCRC 31499
Protein: CCRC31499 [Monascus purpureus, Monascus purpureus CCRC 31499]
Substrates and products: colloidal chitin + H2O -> ? [Monascus purpureus, Monascus purpureus CCRC 31499]
Metals and ions: Fe2+ [Monascus purpureus]
Inhibitors (-): acetone [Monascus purpureus]; Hg2+ [Monascus purpureus]
Specific activity: 0.85 µmol/min/mg (with ethylene glycol chitin as substrate) [Monascus purpureus]; 1.02 µmol/min/mg (after Sephacryl S-200 purification step with colloidal chitin as substrate) [Monascus purpureus]
Localisation: extracellular [Monascus purpureus]
Subunits: x * 81000, SDS-PAGE [Monascus purpureus]
Molecular weight: 81000 Da (x * 81000, SDS-PAGE) [Monascus purpureus]
pH optimum: 7 [Monascus purpureus]
pH range: 6-8 [Monascus purpureus]
Temperature optimum: 40 °C [Monascus purpureus]
pI: 4.9 (chromatofocusing) [Monascus purpureus]
Thermal stability: 100 °C (after 2 min loss of more than 40% enzyme activity) [Monascus purpureus]

Gomes, R.C.; Semedo, L.T.A.S.; Soares, R.M.A.; Linhares, L.F.; Ulhoa, C.J.; Alviano, C.S.; Coelho, R.R.R. Purification of a thermostable endochitinase from Streptomyces RC1071 isolated from a cerrado soil and its antagonism against phytopathogenic fungi (2001), J. Appl. Microbiol., 90, 653-661.
Organisms: Streptomyces sp., Streptomyces sp. RC 1071
Protein: RC 1071 [Streptomyces sp., Streptomyces sp. RC 1071]
Substrates and products: 4-methylumbelliferyl beta-N,N',N''-triacetylchitotrioside + H2O -> ? [Streptomyces sp., Streptomyces sp. RC 1071]; chitin + H2O -> ? (colloidal) [Streptomyces sp., Streptomyces sp. RC 1071]; glycol chitin + H2O -> ? [Streptomyces sp., Streptomyces sp. RC 1071]
Inhibitors (-): Co2+ (slight inhibition) [Streptomyces sp.]; EDTA (50 mM, slight inhibition) [Streptomyces sp.]; Fe2+ (strong inhibition) [Streptomyces sp.]; Hg2+ (strong inhibition) [Streptomyces sp.]; K+ (slight inhibition) [Streptomyces sp.]; Mg2+ (slight inhibition) [Streptomyces sp.]
KM: the KM for 4-methylumbelliferyl beta-N,N',N''-triacetylchitotrioside is 0.02 mmol/l [Streptomyces sp.]
Specific activity: 426.3 µmol/min/mg (after affinity chromatography purification step) [Streptomyces sp.]
Subunits: monomer (1 * 65000, SDS-PAGE) [Streptomyces sp.]
Molecular weight: 65000 Da (1 * 65000, SDS-PAGE) [Streptomyces sp.]; 70000 Da (gel filtration) [Streptomyces sp.]
pH optimum: 8 [Streptomyces sp.]
pH range: 4-9 [Streptomyces sp.]
Temperature optimum: 40 °C [Streptomyces sp.]
Temperature range: 30-70 °C [Streptomyces sp.]
pI: 6 (isoelectric focusing) [Streptomyces sp.]

Nawani, N.N.; Kapadnis, B.P.; Das, A.D.; Rao, A.S.; Mahajan, S.K. Purification and characterization of a thermophilic and acidophilic chitinase from Microbispora sp. V2 (2002), J. Appl. Microbiol., 93, 965-975.
Organisms: Microbispora sp., Microbispora sp. V2
Protein: V2 [Microbispora sp., Microbispora sp. V2]
Substrates and products: p-nitrophenyl-beta-D-N,N',N''-triacetylchitotriose + H2O -> N,N',N''-triacetylchitotriose + p-nitrophenol [Microbispora sp., Microbispora sp. V2]; p-nitrophenyl-beta-D-N,N'-diacetylchitobioside + H2O -> N,N'-diacetylchitobiose + p-nitrophenol [Microbispora sp., Microbispora sp. V2]; p-nitrophenyl-beta-D-N-acetylglucosaminide + H2O -> N-acetyl-D-glucosamine + p-nitrophenol [Microbispora sp., Microbispora sp. V2]
Inhibitors (-): Hg2+ [Microbispora sp.]
Specific activity: 4.6 µmol/min/mg (after Sephadex G-100 purification step) [Microbispora sp.]
Molecular weight: 35000 Da (gel filtration) [Microbispora sp.]
pH optimum: 3 [Microbispora sp.]
pH range: 3-11 [Microbispora sp.]
Temperature optimum: 60 °C [Microbispora sp.]
pH stability: 3 (61% activity left after 1 h) [Microbispora sp.]; 11 (52% activity left after 1 h) [Microbispora sp.]
Thermal stability: 30 °C (71% activity left after 24 h) [Microbispora sp.]; 50 °C (45% activity left after 24 h) [Microbispora sp.]; 60 °C (inactivation after 24 h) [Microbispora sp.]

Han, B.K.; Moon, J.K.; Ryu, Y.W.; Park, Y.H.; Jo, D.H. Purification and characterization of acidic chitinases from gizzards of broiler (Gallus gallus L.) (2000), J. Biochem. Mol. Biol., 33, 326-331.
Organisms: Gallus gallus
Substrates and products: chitin + H2O -> ?; N,N',N'',N''',N'''',N'''''-hexaacetylchitohexaose + H2O -> N-acetyl-D-glucosamine + N,N'-diacetylchitobiose + N,N',N''-triacetylchitotriose (product: the major product for GAC1 is the dimer, GAC2 produced the dimer and trimer in an equal quantity); N,N',N'',N''',N''''-pentaacetylchitopentaose + H2O -> N-acetyl-D-glucosamine + N,N'-diacetylchitobiose + N,N',N''-triacetylchitotriose (product: the major product for GAC1 is the dimer, GAC2 produced the dimer and trimer in an equal quantity)
KM: KM for GAC1: 1.97 mg/ml and for GAC2: 0.42 mg/ml with chitin as substrate
Specific activity: 688000 µmol/min/mg (GAC1 after phenyl-sepharose purification step); 756300 µmol/min/mg (GAC2 after phenyl-sepharose purification step)
Source tissue: gizzard
Subunits: x * 57800, SDS-PAGE, GAC2, x * 48200, SDS-PAGE, GAC1
Molecular weight: 48200 Da (x * 57800, SDS-PAGE, GAC2, x * 48200, SDS-PAGE, GAC1); 57800 Da (x * 57800, SDS-PAGE, GAC2, x * 48200, SDS-PAGE, GAC1)
pH optimum: 5
Temperature optimum: 60 °C
pI: 4.7-4.8 (chromatofocusing, GAC1 and GAC2)
Names used: GAC1; GAC2

Baek, J.H.; Han, B.K.; Jo, D.H. Distribution of chitinases in rice (Oryza sativa L) seed and characterization of a hull-specific chitinase (2001), J. Biochem. Mol. Biol., 34, 310-315.
Organisms: Oryza sativa
Substrates and products: chitin + H2O -> ?; glycol chitin + H2O -> ?; N,N',N'',N''',N'''',N'''''-hexaacetylchitohexaose + H2O -> N,N'-diacetylchitobiose + N,N',N''-triacetylchitotriose; N,N',N'',N''',N''''-pentaacetylchitopentaose + H2O -> N,N'-diacetylchitobiose + N,N',N''-triacetylchitotriose
KM: KM: 1.36 mg/ml with chitin as substrate
Specific activity: 0.0345 µmol/min/mg (after chitin affinity purification step)
Source tissue: seed; seed coat
Subunits: x * 22200, SDS-PAGE
Molecular weight: 22200 Da (x * 22200, SDS-PAGE)
pH optimum: 4
Temperature optimum: 35 °C
Names used: RHBC

Kim, K.J.; Yang, Y.J.; Kim, J.G. Purification and characterization of chitinase from Streptomyces sp. M-20 (2003), J. Biochem. Mol. Biol., 36, 185-189.
Organisms: Streptomyces sp., Streptomyces sp. M-20
Protein: M-20 [Streptomyces sp., Streptomyces sp. M-20]
Substrates and products: chitin + H2O -> ? (colloidal) [Streptomyces sp., Streptomyces sp. M-20]; N,N',N''-triacetylchitotriose + 2 H2O -> 3 N-acetyl-D-glucosamine [Streptomyces sp., Streptomyces sp. M-20]
Activators (+): 2-mercaptoethanol [Streptomyces sp.]
Inhibitors (-): Ag+ (strong inhibition) [Streptomyces sp.]; Co2+ (slight inhibition) [Streptomyces sp.]; Fe2+ (slight inhibition) [Streptomyces sp.]; Fe3+ (slight inhibition) [Streptomyces sp.]; Hg+ (complete inhibition) [Streptomyces sp.]; Hg2+ (complete inhibition) [Streptomyces sp.]; Mn2+ (slight inhibition) [Streptomyces sp.]; p-chloromercuribenzoate (complete inhibition) [Streptomyces sp.]
Specific activity: 137 µmol/min/mg (after Sephadex G-100 purification step) [Streptomyces sp.]
Subunits: x * 20000, SDS-PAGE [Streptomyces sp.]
Molecular weight: 20000 Da (x * 20000, SDS-PAGE) [Streptomyces sp.]
pH optimum: 5 [Streptomyces sp.]
pH range: 4-8 [Streptomyces sp.]
Temperature optimum: 30 °C [Streptomyces sp.]
Thermal stability: 40 °C (decrease in activity) [Streptomyces sp.]; 60 °C (loss of activity) [Streptomyces sp.]
Renaturation: refolding after SDS-PAGE by the removal of SDS with purified Triton X-100 [Streptomyces sp.]

Tanaka, T.; Fukui, T.; Imanaka, T. Different cleavage specificities of the dual catalytic domains in chitinase from the hyperthermophilic archaeon Thermococcus kodakaraensis KOD1 (2001), J. Biol. Chem., 276, 35629-35635.
Organisms: Thermococcus kodakarensis
Protein: KOD1
Substrates and products: chitin + H2O -> N,N'-diacetylchitobiose + ? (product: major product); colloidal chitin + H2O -> N,N'-diacetylchitobiose + ? (product: major product); ethylene glycolchitin + H2O -> ?; N,N',N'',N''', N'''',N'''''-hexaacetylchitohexaose + 2 H2O -> 3 N,N'-diacetylchitobiose (product: major product); N,N',N'',N''',N''''-pentaacetylchitopentaose + H2O -> N,N'-diacetylchitobiose + N-acetyl-D-glucosamine (product: major product); N,N',N'',N'''-tetraacetylchitotetraose + H2O -> 2 N,N'-diacetylchitobiose (product: major product); N,N',N''-triacetylchitotriose + H2O -> N-acetyl-D-glucosamine + N,N'-diacetylchitobiose; partially N-acetylated chitosan + H2O -> ? (chitosan 7B, 8B, 9B and 10B)
Activators (+): KCl (0.2-1 M KCl increases activity of ChiADELTA4 and ChiADELTA4 to 110%); NaCl (0.2-1 M NaCl increases activity of ChiADELTA4 and ChiADELTA4 to 110%)
Variants: ChiADELTA2 (consits of chitin-binding domains ChBD2 and ChBD3 and catalytic domain B); ChiADELTA3 (consits of chitin-binding domain ChBD1 and catalytic domain A); ChiADELTA4 (consits only of catalytic domain B); ChiADELTA5 (consits only of catalytic domain A)
pH optimum: 4.5 (ChiADELTA4); 4.5-8 (ChiADELTA5)
Temperature optimum: 85 °C (ChiADELTA4); 90 °C (ChiADELTA5)
Thermal stability: 80 °C (ChiADELTA4: over 60 min in a pH range from 5-9, ChiADELTA5: over 60 min in a pH range from 4-9); 90 °C (half-life of ChiADELTA5 is 5 min); 100 °C (half-life of ChiADELTA4 is more than 7 h)
Cloning: overexpression in Escherichia coli
Names used: Tk-ChiA

Gijzen, M.; Kuflu, K.; Qutob, D.; Chernys, J.T. A class I chitinase from soybean seed coat (2001), J. Exp. Bot., 52, 2283-2289.
Organisms: Glycine max
Source tissue: seed coat
Subunits: x * 32000, SDS-PAGE
Molecular weight: 32000 Da (x * 32000, SDS-PAGE)

Omumasaba, C.A.; Yoshida, N.; Ogawa, K. Purification and characterization of a chitinase from Trichoderma viride (2001), J. Gen. Appl. Microbiol., 47, 53-61.
Organisms: Trichoderma viride
Substrates and products: chitosan 7B + H2O -> ?; deacetylated chitosan + H2O -> ?
Specific activity: 1.7 µmol/min/mg (after sephacryl S-100 HR purification step)
Subunits: x * 28000, SDS-PAGE
Molecular weight: 28000 Da (x * 28000, SDS-PAGE)
pH optimum: 3.5
pH range: 3.5-6
Temperature optimum: 50-55 °C

Ogawa, K.; Yoshida, N.; Kariya, K.; Ohnishi, C.; Ikeda, R. Purification and characterization of a novel chitinase from Burkholderia cepacia strain KH2 isolated from the bed log of Lentinus edodes, Shiitake mushroom (2002), J. Gen. Appl. Microbiol., 48, 25-33.
Organisms: Burkholderia cepacia, Burkholderia cepacia KH2
Protein: KH2 [Burkholderia cepacia, Burkholderia cepacia KH2]
Substrates and products: chitin + H2O -> ? (colloidal and patially deacetylated chitin PC-100) [Burkholderia cepacia, Burkholderia cepacia KH2]; glycol chitin + H2O -> ? [Burkholderia cepacia, Burkholderia cepacia KH2]; N,N',N'',N''',N'''',N'''''-hexaacetylchitohexaose + H2O -> N,N'-diacetylchitobiose + N-acetyl-D-glucosamine [Burkholderia cepacia, Burkholderia cepacia KH2]; N,N',N'',N''',N''''-pentaacetylchitopentaose + H2O -> N,N'-diacetylchitobiose + N-acetyl-D-glucosamine [Burkholderia cepacia, Burkholderia cepacia KH2]; N,N',N'',N'''-tetraacetylchitotetraose + H2O -> N-acetyl-D-glucosamine + N,N'-diacetylchitobiose + N,N',N''-triacetylchitotriose + N,N',N'',N'''-tetraacetylchitotetraose + N,N',N'',N''',N''''-pentaacetylchitopentaose + N,N',N'',N''',N'''',N'''''-hexaacetylchitohexaose (product: transglycosilation activity) [Burkholderia cepacia]; N,N',N''-triacetylchitotriose + H2O -> N,N'-diacetylchitobiose + N-acetyl-D-glucosamine [Burkholderia cepacia]; partially deacetylated chitin + H2O -> N,N'-diacetylchitobiose + N,N',N''-triacetylchitotriose + N,N',N'',N'''-tetraacetylchitotetraose + N,N',N'',N''',N''''-pentaacetylchitopentaose + N,N',N'',N''',N'''',N'''''-hexaacetylchitohexaose + N,N',N'',N''',N'''',N''''',N''''''-heptaacetylchitoheptaose (higher activity toward chitosan 7B, a 62% deacetylated chitosan, than toward the highly deacetylated chitosan substrates: chitosan EL, 9B, 8B and 10) [Burkholderia cepacia, Burkholderia cepacia KH2]
Specific activity: 440000 µmol/min/mg (after Sephacryl S-100 HR P-II-1 purification step) [Burkholderia cepacia]
Localisation: extracellular [Burkholderia cepacia]
Subunits: x * 34000, SDS-PAGE [Burkholderia cepacia]
Molecular weight: 34000 Da (x * 34000, SDS-PAGE) [Burkholderia cepacia]
pH optimum: 4.5 [Burkholderia cepacia]
pH range: 4-6 [Burkholderia cepacia]
Temperature optimum: 50 °C [Burkholderia cepacia]
pI: 6 (isoelectric focusing) [Burkholderia cepacia]
Thermal stability: 55 °C (50% activity after 3 h) [Burkholderia cepacia]; 65 °C (50% activity after 20 min) [Burkholderia cepacia]

Imanaka, T.; Fukui, T.; Fujiwara, S. Chitinase from Thermococcus kodakaraensis KOD1 (2001), Methods Enzymol., 330, 319-329.
Organisms: Thermococcus kodakarensis
Protein: KOD1
Localisation: cell surface
Subunits: x * 134259, deduced from amino acid sequence
Molecular weight: 134259 Da (x * 134259, deduced from amino acid sequence)
Cloning: overexpression in Escherichia coli

Park, H.Y.; Pan, C.H.; So, M.Y.; Ah, J.H.; Jo, D.H.; Kim, S.I. Purification, characterization, and cDNA cloning of rice class III chitinase (2002), Mol. Cells, 13, 69-76.
Organisms: Oryza sativa
Substrates and products: N,N',N'',N''',N'''',N'''''-hexaacetylchitohexaose + H2O -> ?; N,N',N'',N''',N''''-pentaacetylchitopentaose + H2O -> ?; N,N',N'',N'''-tetraacetylchitotetraose + H2O -> ?
Inhibitors (-): Cu2+ (50% inhibition at a concentration of 1 mM); Hg2+ (100% inhibition at a concentration of 1 mM); Mn2+ (50% inhibition at a concentration of 1 mM); Mo2+ (50% inhibition at a concentration of 1 mM)
KM: 0.53 mM for N,N',N'',N''',N'''',N'''''-hexaacetylchitohexaose (37°C, pH 5)
Specific activity: 546 µmol/min/mg (after gel slicing purification step)
Source tissue: cell suspension culture
Subunits: x * 32000, SDS-PAGE
Molecular weight: 32000 Da (x * 32000, SDS-PAGE)
pH optimum: 4
Temperature optimum: 40 °C
pH stability: 2 (95% of activity retained)
Thermal stability: 60 °C (96% of activity retained); 70 °C (60% of activity retained)
Cloning: expression of a clone named RCB4l, that encodes the N-terminal and internal amino acid sequence, in Escherichia coli
Names used: RCB4

Li, Y.C.; Chang, C.T.; Hsiao, E.S.; Hsu, J.S.; Huang, J.W.; Tzen, J.T. Purification and characterization of an antifungal chitinase in jelly fig (Ficus awkeotsang) achenes (2003), Plant Cell Physiol., 44, 1162-1167.
Organisms: Ficus pumila var. awkeotsang
Protein: jelly fig
Substrates and products: 4-methylumbelliferyl beta-N,N',N''-triacetylchitotrioside + H2O -> ?
KM: 0.076 mM for 4-methylumbelliferyl beta-N,N',N''-triacetylchitotrioside (60°C, pH 4)
kcat: 0.089 s-1 for 4-methylumbelliferyl beta-N,N',N''-triacetylchitotrioside (60°C, pH 4)
Specific activity: 731 µmol/min/mg (after Sephadex G-75 purification step)
Source tissue: pericarp
Subunits: monomer (1 * 30000, SDS-PAGE)
Molecular weight: 30000 Da (gel filtration)
pH optimum: 4
Temperature optimum: 60 °C
pI: lower than pH 3.5, isoelectric focusing
Thermal stability: 65 °C (retaining activity for several hours)
Storage: 4°C, at least one year

Suarez, V.; Staehelin, C.; Arango, R.; Holtorf, H.; Hofsteenge, J.; Meins, F.Jr. Substrate specificity and antifungal activity of recombinant tobacco class I chitinases (2001), Plant Mol. Biol., 45, 609-618.
Organisms: Nicotiana tabacum
Source tissue: leaf
Variants: 2S (two spacer sequences in tandem, dramatic reduction relative to wild-type); DELTAC (truncated protein without chitin-binding region, reduction in specific activity); DELTACS (truncated protein without chitin-binding and spacer region, reduction in specific activity); DELTAS (truncated protein without spacer region, reduction in specific activity)
Subunits: monomer (1 * 34000, SDS-PAGE)
Molecular weight: 32070 Da (MALDI-TOF); 34000 Da (1 * 34000, SDS-PAGE)
Cloning: expression in Nicotiana sylvestris

Sasaki, C.; Itoh, Y.; Takehara, H.; Kuhara, S.; Fukamizo, T. Family 19 chitinase from rice (Oryza sativa L.): substrate-binding subsites demonstrated by kinetic and molecular modeling studies (2003), Plant Mol. Biol., 52, 43-52.
Organisms: Oryza sativa
Substrates and products: chitohexaose + H2O -> chitobiose + chitotetraose + chitotriose
Variants: OsChia1cDELTACBD (truncated chitin-binding domain mutant, no changes in activity towards chitohexaose compared with wild-type enzyme)
Cloning: expression in Pichia pastoris
Names used: OsChia1c

van Aalten, D.M.; Komander, D.; Synstad, B.; Gaseidnes, S.; Peter, M.G.; Eijsink, V.G. Structural insights into the catalytic mechanism of a family 18 exo-chitinase (2001), Proc. Natl. Acad. Sci. USA, 98, 8979-8984.
Organisms: Serratia marcescens
Protein: chiB (P11797)
Variants: E144Q (complete loss of activity)
Cloning: overexpression in Escherichia coli

Christodoulou, E.; Duffner, F.; Vorgias, C.E. Overexpression, purification, and characterization of a thermostable chitinase (Chi40) from Streptomyces thermoviolaceus OPC-520 (2001), Protein Expr. Purif., 23, 97-105.
Organisms: Streptomyces thermoviolaceus, Streptomyces thermoviolaceus OPC-520
Protein: OPC-520 [Streptomyces thermoviolaceus, Streptomyces thermoviolaceus OPC-520]
Substrates and products: p-nitrophenyl-beta-D-N,N'-diacetylchitobioside + H2O -> N,N'-diacetylchitobiose + p-nitrophenol [Streptomyces thermoviolaceus, Streptomyces thermoviolaceus OPC-520]
Specific activity: 150 µmol/min/mg (activity of secreted enzyme after Q-high performance column chromatography purification step) [Streptomyces thermoviolaceus]; 151 µmol/min/mg (activity of cytosolic enzyme after Q-high performance column chromatography purification step) [Streptomyces thermoviolaceus]
pH optimum: 6 (secreted form) [Streptomyces thermoviolaceus]
Temperature optimum: 60-65 °C (secreted form) [Streptomyces thermoviolaceus]
pI: 3.5 (Phast gel electrofocusing) [Streptomyces thermoviolaceus]
Cloning: overexpression in Escherichia coli in cytosolic and secreted forms [Streptomyces thermoviolaceus]
Names used: Chi40 [Streptomyces thermoviolaceus]

Matsui, T.; Kumasaka, T.; Endo, K.; Sato, T.; Nakamura, S.; Tanaka, N. Crystallization and preliminary X-ray crystallographic analysis of chitinase F1 (ChiF1) from the alkaliphilic Nocardiopsis sp. strain F96 (2004), Acta crystallogr. Sect. D, 60, 2016-2018.
Organisms: Nocardiopsis sp., Nocardiopsis sp. F96
Substrates and products: chitin + H2O -> ? [Nocardiopsis sp., Nocardiopsis sp. F96]
Metals and ions: Zn2+ (the enzyme binds Zn2+, structure determination) [Nocardiopsis sp.]
Subunits: x * 33000, recombinant enzyme [Nocardiopsis sp.]
Molecular weight: 33000 Da (x * 33000, recombinant enzyme) [Nocardiopsis sp.]
Crystal structure: recombinant enzyme from 18% w/v PEG 8000, 0.2 M zinc acetate dehydrate, and 0.1 M sodium cacodylate, pH 6.5, X-ray diffraction structure determination and analysis at 1.2 A resolution, multiwavelength anomalous diffraction method with zinc as the anomalous scatter [Nocardiopsis sp.]
Names used: ChiF1 [Nocardiopsis sp.]; chitinase F1 [Nocardiopsis sp.]; the enzyme belongs to the chitinase family 18 [Nocardiopsis sp.]

Hu, H.; Wang, G.; Yang, H.; Zhou, J.; Mo, L.; Yang, K.; Jin, C.; Jin, C.; Rao, Z. Crystallization and preliminary crystallographic analysis of a native chitinase from the fungal pathogen Aspergillus fumigatus YJ-407 (2004), Acta crystallogr. Sect. D, 60, 939-940.
Organisms: Aspergillus fumigatus, Aspergillus fumigatus YJ-407
Protein: an airborne saprophytic fungal pathogen [Aspergillus fumigatus, Aspergillus fumigatus YJ-407]
Reaction and mechanism: chitopentaose + H2O = chitobiose + chitotriose (the enzyme shows endo- and exo-hydrolytic activity, as well as transglycosylation activity) [Aspergillus fumigatus]
Substrates and products: beta-1,4-N-acetylglucosamine polymer + H2O -> ? (linear polymer, endo- and exo-hydrolytic activity) [Aspergillus fumigatus, Aspergillus fumigatus YJ-407]; the enzyme also performs transglycosylation reactions [Aspergillus fumigatus, Aspergillus fumigatus YJ-407]
Localisation: extracellular [Aspergillus fumigatus]
Crystal structure: native enzyme with precipitant PEG 3350, at 18°C, X-ray diffraction structure determination and analysis at 1.7-2.1 A resolution [Aspergillus fumigatus]
Names used: CHI [Aspergillus fumigatus]

Songsiriritthigul, C.; Yuvaniyama, J.; Robinson, R.C.; Vongsuwan, A.; Prinz, H.; Suginta, W. Expression, purification, crystallization and preliminary crystallographic analysis of chitinase A from Vibrio carchariae (2005), Acta Crystallogr. Sect. F, F61, 895-898.
Organisms: Vibrio harveyi
Subunits: x * 63770, recombinant His6-tagged chitinase A 575 amino acid fragment, mass spectrometry
Molecular weight: 63770 Da (x * 63770, recombinant His6-tagged chitinase A 575 amino acid fragment, mass spectrometry)
Crystal structure: purified recombinant His6-tagged chitinase A 575 amino acid fragment, from a solution containing 10% PEG 400, 0.1 M sodium acetate, pH 4.6, and 0.125 M CaCl2, X-ray diffraction structure determination and analysis at 2.14 A resolution
Cloning: overexpression of a His6-tagged chitinase A 575 amino acid fragment in Escherichia coli strain M15
Purification: recombinant His6-tagged chitinase A 575 amino acid fragment from Escherichia coli strain M15 to homogeneity
Names used: chitinase A

Wang, J.Y.; Chao, Y.P. Immobilization of cells with surface-displayed chitin-binding domain (2006), Appl. Environ. Microbiol., 72, 927931.
Organisms: Niallia circulans, Niallia circulans WL-12
Natural substrates and products: chitin + H2O -> ? [Niallia circulans, Niallia circulans WL-12]
Substrates and products: chitin + H2O -> ? (the chitin-binding domain CBD exhibits high specificity for and stable binding to chitin at pH 5.0-8.0 and 15-37°C) [Niallia circulans, Niallia circulans WL-12]
Subunits: the chitin-binding domain ChBD comprises 45 amino acid residues, a tightly packed structure, and exhibits high specificity for and stable binding to chitin [Niallia circulans]
Cloning: the chitin-binding domain CBD of the enzyme is fused to genes lpp and ompA and the Lpp-OmpA-ChBD hybrid is expressed in Escherichia coli strain BL21(DE3) directed to the cell surface [Niallia circulans]
Application: molecular biology (recombinant Lpp-OmpA-ChBD fusion protein is useful for stable and highly specific immobilization of cells, displaying the fusion protein on the cell surface, on chitinous material, method optimization, overview) [Niallia circulans]
Names used: chitinase A1 [Niallia circulans]

Ike, M.; Nagamatsu, K.; Shioya, A.; Nogawa, M.; Ogasawara, W.; Okada, H.; Morikawa, Y. Purification, characterization, and gene cloning of 46 kDa chitinase (Chi46) from Trichoderma reesei PC-3-7 and its expression in Escherichia coli (2006), Appl. Microbiol. Biotechnol., 71, 294-303.
Organisms: Trichoderma reesei, Trichoderma reesei PC-3-7
Protein: gene chi46 [Trichoderma reesei, Trichoderma reesei PC-3-7]
Reaction and mechanism: chitopentaose + H2O = chitobiose + chitotriose (exo-type substrate cleavage mechanism) [Trichoderma reesei]
Substrates and products: chitin + H2O -> GlcNAc2 + ? (colloidal and ethylene glycol chitin, exo-type cleavage mode; product: main product from insoluble colloidal chitin) [Trichoderma reesei, Trichoderma reesei PC-3-7]; chitosan 7B + H2O -> ? (the activity increases with increasing acetylation of the substrate) [Trichoderma reesei, Trichoderma reesei PC-3-7]; multiple regulatory proteins are involved in Chi46 expression [Trichoderma reesei, Trichoderma reesei PC-3-7]; N-acetylchito-oligosaccharides + H2O -> ? (endo-type cleavage mode) [Trichoderma reesei, Trichoderma reesei PC-3-7]
Localisation: extracellular (the enzyme is secreted to the culture medium, the enzyme sequence contains a pre-pro type signal peptide) [Trichoderma reesei]
Source tissue: mycelium [Trichoderma reesei]
Subunits: x * 46000, SDS-PAGE, x * 42265, Chi46, amino acid sequence calculation [Trichoderma reesei]; the enzyme sequence contains a pre-pro type signal peptide [Trichoderma reesei]
Molecular weight: 42265 Da (x * 46000, SDS-PAGE, x * 42265, Chi46, amino acid sequence calculation) [Trichoderma reesei]; 46000 Da (x * 46000, SDS-PAGE, x * 42265, Chi46, amino acid sequence calculation) [Trichoderma reesei]
Cloning: gene chi46, DNA and amino acid sequence determination and analysis, multiple regulatory proteins are involved in wild-type Chi46 expression, expression in Escherichia coli [Trichoderma reesei]
Purification: native enzyme from the culture medium [Trichoderma reesei]
Names used: Chi46 [Trichoderma reesei]

Clark, C.G. Methods for the investigation of diversity in Entamoeba histolytica (2006), Arch. Med. Res., 37, 259-262.
Organisms: Entamoeba dispar, Entamoeba histolytica
Protein: diversity of the species [Entamoeba dispar]; isozyme analysis, diversity of the species [Entamoeba histolytica]
Source tissue: detection of variations in Entamoeba histolytica isozymes, method evaluation, overview [Entamoeba histolytica]
Subunits: the secondary structure contains a repeat structure near the N-terminus exhibiting polymorphism between isolates dependent on repeat copy number [Entamoeba histolytica]; the secondary sturcture contains a repeat structure near the N-terminus exhibiting polymorphism between isolates dependent on repeat copy number [Entamoeba dispar]
Cloning: single copy gene, species determination and isozyme analysis using the DNA sequence of the gene encoding the polymorphic chitinase [Entamoeba histolytica]; species determination and isozyme analysis using the DNA sequence of the gene encoding the polymorphic chitinase [Entamoeba dispar]
Application: analysis (the polymorphic gene encoding the enzyme is a marker for species determination in Entamoeba) [Entamoeba histolytica, Entamoeba dispar]; molecular biology (the polymorphic gene encoding the enzyme is a marker for species determination in Entamoeba) [Entamoeba histolytica, Entamoeba dispar]

Mucha, J.; Dahm, H.; Strzelczyk, E.; Werner, A. Synthesis of enzymes connected with mycoparasitism by ectomycorrhizal fungi (2006), Arch. Microbiol., 185, 69-77.
Organisms: Amanita muscaria, Laccaria laccata, Suillus bovinus, Suillus luteus
Protein: ectomycorrhizal fungus, strain 16-3 [Amanita muscaria]; ectomycorrhizal fungus, strain 9-12 and 9-1 [Laccaria laccata]; ectomycorrhizal fungus, strain 15-4, no activity in strain 15-3 [Suillus bovinus]; ectomycorrhizal fungus, strain 14-7 [Suillus luteus]
Natural substrates and products: chitin + H2O -> ? [Amanita muscaria, Laccaria laccata, Suillus bovinus, Suillus luteus]; colloidal chitin is a better substrate for the enzyme induction than the mycelia of the saprophytic fungi, overview [Amanita muscaria, Laccaria laccata, Suillus bovinus, Suillus luteus]
Substrates and products: chitin + H2O -> ? (high activity, the enzyme of strain 16-3 is active with colloidal chitin and mycelia of Trichoderma virens, Mucor hiemalis strain Bu 10, and Trichoderma harzianum strain Mn 75, overview) [Amanita muscaria]; chitin + H2O -> ? (low activity, the enzyme is equally active with colloidal chitin and mycelia of Trichoderma virens, overview) [Suillus bovinus]; chitin + H2O -> ? (low activity, the enzyme prefers mycelia from Trichoderma harzianum strain Mn 75 as substrate, followed by colloidal chitin, overview) [Suillus luteus]; chitin + H2O -> ? (the enzymes of both strains are active with colloidal chitin and mycelia of Trichoderma virens, Mucor hiemalis strain Bu 10, and Trichoderma harzianum strain Mn 75, overview) [Laccaria laccata]; no activity with mycelia of Mucor hiemalis strain Bu 10 and Trichoderma harzianum strain Mn 75 [Suillus bovinus]; no activity with mycelia of Mucor hiemalis strain Bu 10 and Trichoderma virens strain Z 49 [Suillus luteus]
Inhibitors (-): dinitrosalicylic acid [Amanita muscaria, Laccaria laccata, Suillus bovinus, Suillus luteus]
Specific activity: substrate specificity, overview [Amanita muscaria, Laccaria laccata, Suillus bovinus, Suillus luteus]
Source tissue: mycelium [Amanita muscaria, Laccaria laccata, Suillus bovinus, Suillus luteus]
pH optimum: 5.5 (assay at) [Amanita muscaria, Laccaria laccata, Suillus bovinus, Suillus luteus]
Temperature optimum: 37 °C (assay at) [Amanita muscaria, Laccaria laccata, Suillus bovinus, Suillus luteus]